Pathway: protein lipoylation via endogenous pathway
Organism: Yersinia pestis bv. Antiqua (strain Antiqua)

Class: Protein modification

Sub-pathway: protein N(6)-(lipoyl)lysine from octanoyl-[acyl-carrier-protein]
Step 1 of 2: Octanoyltransferase, gene lipB (YPA_2500), UniProt Q1C508, EC 2.3.1.181
  octanoyl-[ACP] + L-lysyl-[protein] = N(6)-octanoyl-L-lysyl-[protein] + holo-[ACP] + H(+) [RHEA:17665]
  Location: Cytoplasm
  Function: Catalyzes the transfer of endogenously produced octanoic acid from octanoyl-acyl-carrier-protein onto the lipoyl domains of lipoate-dependent enzymes. Lipoyl-ACP can also act as a substrate although octanoyl-ACP is likely to be the physiological substrate.
  Evidence for the pathway: by sequence model
Step 2 of 2: Lipoyl synthase, gene lipA (YPA_2501), UniProt Q1C507, EC 2.8.1.8
  [[Fe-S] cluster scaffold protein carrying a second [4Fe-4S](2+) cluster] + N(6)-octanoyl-L-lysyl-[protein] + 2 oxidized [2Fe-2S]-[ferredoxin] + 2 S-adenosyl-L-methionine + 4 H(+) = [[Fe-S] cluster scaffold protein] + N(6)-[(R)-dihydrolipoyl]-L-lysyl-[protein] + 4 Fe(3+) + 2 hydrogen sulfide + 2 5'-deoxyadenosine + 2 L-methionine + 2 reduced [2Fe-2S]-[ferredoxin] [RHEA:16585]
  Cofactors: [4Fe-4S] cluster
  Location: Cytoplasm
  Evidence for the pathway: by sequence model
